Pathway figure: Genome of oil-Camellia and population genomics analysis provide insights into seed oil domestication
Paper: The genome of oil-Camellia and population genomics analysis provide insights into seed oil domestication. Ping Lin, et al. Genome Biol. 2022;23:14. PMC8744323, F5

Caption: A proposed molecular diagram of the metabolic pathway comprising of the genes associated with ORTs in C. oelifera. The biochemical process of enzymes and functions are on the basis of previous reports [, ]. A The de novo biosynthesis process of free fatty acids in plastid; B fatty acids modification, acyl editing and TAG assembly in endoplasmic reticulum; C and D oil storage, transportation and breakdown in cytosol and plasma membrane. The key enzymes of the oil metabolism pathway are indicated in the light red boxes. The squares and hexagons are indicating the identification of genes in GWAS or qGWAS, respectively. Colored squares and circles are presenting the significant associations of different oil traits. The yellow circle indicates the oil body. C16:0, palmitic acid; C16:1, palmitoleic acid; C18:0, stearic acid; C18:1, oleic acid; C18:2, linoleic acid; C18:3, linolenic acid; C20:1, cis-11-eicosenoic acid; Acyl-CoA, acyl-coenzyme A; ACC, acetyl-CoA carboxylase; FabD, malonyl CoA:ACP transacylase; KAS I, II, III, β-ketoacyl-[acyl carrier protein] synthase I, II, III; SAD, stearoyl ACP desaturase; FatA and FatB, fatty acyl-ACP thioesterase A, B; FFA, free fatty acid; LACS, long-chain acyl-CoA synthase; LPCAT, acyl-CoA: lysophosphatidylcholine acyltransferase; PC, phosphatidylcholine; FAD2 and FAD6, fatty acid Delta-12 desaturase; FAD3 and FAD7, fatty acid Delta-15 desaturase; PUFA, polyunsaturated fatty acid; G3P, glycerol-3 phosphate; GPAT, G3P acyltransferase; LPA, lyso-phosphatidic acid; LPAAT, LPA acyltransferase; PA, phosphatidic acid; PAP, phosphatidic acid phosphatase; DAG, diacylglycerol; DGAT, diacylglycerol acyltransferase; PLC and PLD, phospholipase C and D; DGK, diacylglycerol kinase; SDP1, sugar-dependent triacylglycerol lipase; DGL, diacylglycerol lipase; lip1, monoacylglycerol lipase; GLPK, Glycerol kinase; LTPG1, non-specific lipid transfer protein GPI-anchored 1; GDSL and GDL57, GDSL esterase/lipase
